SynGO synapse annotation of GABBR1
GO-CAM causal activity model. Organism: Macaca mulatta.
Rationale: Fig.4: "GABABR1 immunogold particles are found in the main body of a symmetric synapse (long arrow) established by a striatal-like terminal in the GPe". Experimental description: "Five adult male rhesus monkeys (3-5 kg) were ..."
Gene products: GABBR1

Annotated activities:
1. activity of GABBR1 [electron microscopy, immunodetection assay: PMID 15749345]
   occurs in: postsynaptic specialization membrane (part of GABA-ergic synapse (part of globus pallidus)) [PMID 15749345]